# 1,3-Dimethyl-8-isoquinolinol
KEGG compound C12346

Properties:
Formula: C11H11NO
Exact mass: 173.0841
Mol weight: 173.21

Cross-references:
PubChem: 582736
ChEBI: 31040
NIKKAJI: J2.781.926E
